Pyridoxal 5'-phosphate salvage in Burkholderia pseudomallei (strain 668)

Class: Cofactor metabolism

Sub-pathway: pyridoxal 5'-phosphate from pyridoxamine 5'-phosphate
Step 1 of 1: Pyridoxine/pyridoxamine 5'-phosphate oxidase, gene pdxH (BURPS668_0901), UniProt A3N6I1, EC 1.4.3.5
  pyridoxamine 5'-phosphate + O2 + H2O = pyridoxal 5'-phosphate + H2O2 + NH4(+) [RHEA:15817]
  pyridoxine 5'-phosphate + O2 = pyridoxal 5'-phosphate + H2O2 [RHEA:15149]
  Cofactors: FMN
  Evidence for the pathway: by sequence model

Sub-pathway: pyridoxal 5'-phosphate from pyridoxine 5'-phosphate
Step 1 of 1: Pyridoxine/pyridoxamine 5'-phosphate oxidase, gene pdxH (BURPS668_0901), UniProt A3N6I1, EC 1.4.3.5
  pyridoxamine 5'-phosphate + O2 + H2O = pyridoxal 5'-phosphate + H2O2 + NH4(+) [RHEA:15817]
  pyridoxine 5'-phosphate + O2 = pyridoxal 5'-phosphate + H2O2 [RHEA:15149]
  Cofactors: FMN
  Function: Catalyzes the oxidation of either pyridoxine 5'-phosphate (PNP) or pyridoxamine 5'-phosphate (PMP) into pyridoxal 5'-phosphate (PLP).
  Evidence for the pathway: by sequence model
